3-tert-Butyl-5-methylcatechol
KEGG compound C03929

## Properties
Formula: C11H16O2
Exact mass: 180.115
Mol weight: 180.2435

## Cross-references
PubChem: 6657
NIKKAJI: J217.127I
